Reaction: (2S)-homocitric acid = trans-Homoaconitate + H2O
Mass and charge balanced.
Compounds:
- (2S)-homocitric acid (MNXM147632; chebi:143966), C7H10O7, charge 0, SMILES O=C(O)CC[C@](O)(CC(=O)O)C(=O)O
- trans-Homoaconitate (MNXM162779; chebi:80582), C7H8O6, charge 0, SMILES O=C(O)/C=C(\CCC(=O)O)C(=O)O
- H2O (WATER; mnx:WATER), H2O, charge 0, SMILES [H]O[H]

The same reaction in each source database:
- BiGG: S-homocitrate = H2O H2O + Trans-homoaconitate
- MetaCyc: trans-homoaconitate + H2O = (2S)-homocitrate
- ModelSEED: H2O + trans-homoaconitate = S-homocitrate

Names: R206-RXN.c; trans-homoaconitate hydrolase

Source identifiers: BiGG THACH, MetaCyc R206-RXN, ModelSEED rxn10608
MetaNetX MNXR104801
